Compound: 2-Deoxy-D-ribose 5-phosphate
KEGG compound C00673

## Properties
  Formula: C5H11O7P
  Exact mass: 214.0242
  Mol weight: 214.11

## Reactions
  2-Deoxy-D-ribose 5-phosphate <=> D-Glyceraldehyde 3-phosphate + Acetaldehyde (R01066, EC 4.1.2.4)
  2-Deoxy-D-ribose 1-phosphate <=> 2-Deoxy-D-ribose 5-phosphate (R02749, EC 5.4.2.7)
  2-Deoxy-D-ribose 5-phosphate + ADP <=> Deoxyribose + ATP (R02750, EC 2.7.1.15, 2.7.1.229)

## Pathways
  Pentose phosphate pathway (map00030)
  Metabolic pathways (map01100)

## Cross-references
  PubChem: 3942
  ChEBI: 16132 190741 55513
  PDB-CCD: AAB[PDBj] ORP[PDBj]
  J-GLOBAL: J993.340I
